# podosome
Organism: Homo sapiens
Source: Ramilowski location, location

Members (12):
- AFAP1L1, DBNL, FERMT3, HNRNPK, LPXN, PTPN12, RHOU, SH3GL1, SH3PXD2A, SH3PXD2B, SVIL, WDR1